Pathway figure: Mouse lung development and early pseudoglandular branching morphogenesis
Paper: Fgf10/Fgfr2b Signaling Orchestrates the Symphony of Molecular, Cellular, and Physical Processes Required for Harmonious Airway Branching Morphogenesis. Matthew R. Jones, et al. Front Cell Dev Biol. 2020;8:620667. PMC7835514, Figure 1
Text mining of the figure suggests these Homo sapiens genes: NKX2-1, FGF10, HHIP, ETV5, ETV4, SHH, CTNNB1, SOX2, SOX9, ID2, SCGB1A1

Caption: Overview of mouse lung development and early pseudoglandular branching morphogenesis. (A) Stages of mouse lung development (see text for details). A lung in earliest stages of branching morphogenesis is depicted. The four right lobes and left lobe are discernable at E11.5. Cr., Cranial; M., Medial; Ca., Caudal; A., Accessory. (B) A distal lung bud at E12.5, shortly after bifurcation. The top branch highlights the Fgf10/Fgfr2b/Etv/Shh regulatory pathway. The bottom branch depicts regulation of cell adhesion and rearrangement via the Fgf10/Fgfr2b/β-catenin/Ep300 pathway. Distal airways are marked by Sox9 and Id2 expression, whereas proximal airways express Sox2 and Scgb1a1. Dark and light blue ovals represent localized sources of high and low Fgf10 expression, respectively.
